Fluoroquinolones
organism not stated, Comparative Toxicogenomics Database, MeSH D024841

Fluoroquinolones results in decreased activity of protein:
- CYP1A2 (PMID 19281725)
